Ligand: miconazole
Type: synthetic organic, approved drug

Targets:
CYP8B1 [CYP8B1] (inhibitor, inhibition; pKd 7.0; human; PMID 35944583)
CYP8B1 [CYP8B1] (inhibitor, inhibition; pIC50 6.3; human; PMID 35944583)
TRPM2 [TRPM2] (channel blocker, antagonist, non-selective; human; PMID 18204483)
TRPV5 [TRPV5] (channel blocker, non-selective; human)